Pathway figure: Selenium–Chondroitin Sulfate Nanoparticles Inhibit Angiogenesis by Regulating the VEGFR2-Mediated PI3K/Akt Pathway
Paper: Selenium–Chondroitin Sulfate Nanoparticles Inhibit Angiogenesis by Regulating the VEGFR2-Mediated PI3K/Akt Pathway. Xia Zheng, et al. Mar Drugs. 2025 Jan;23(1). PMC11766607, F9
Automatic matches of the figure's words to Homo sapiens gene names (unchecked): PIK3CA, PIK3CB, PIK3CD, PIK3CG, PIK3R3, PIK3R4, PIK3R5, PIK3R6, PIK3R1, PIK3R2, AKT1, AKT2, AKT3, NOS3, ENO4, KDR, FANCE, ELOVL6, PTK2

Caption: Signaling pathway diagram of SeCS inhibition of angiogenesis
